Organism: Homo sapiens
Source: Lambert2018, tfcat annot

Members (10):
BRD4, CDK7, CREBBP, IRF2BP1, KAT5, RNF25, RNF4, TBL1Y, TLE3, ZFPM2

Category: Co-activation;TF Gene Candidate